LKB1-AMPK signaling pathway
Organism: Homo sapiens
Source: CPAD, pathway

Members (3):
GSK3B, NDRG2, PARD3B